Podxl2: innate immunity interactions
Curated in InnateDB. Organism: Mus musculus.

Podxl2 interacts with Slc9a3r1 (physical association). pull down, bone marrow, PMID 16410385